Organism: Staphylococcus aureus (strain N315)

Sub-pathway: CO(2) and NH(3) from carbamoyl phosphate
Step 1 of 1: Carbamate kinase 1, gene arcC1 (SA1013), UniProt Q7A627, EC 2.7.2.2
  hydrogencarbonate + NH4(+) + ATP = carbamoyl phosphate + ADP + H2O + H(+) [RHEA:10152]
  Location: Cytoplasm
Step 1 of 1: Carbamate kinase 2, gene arcC2 (SA2425), UniProt P99069, EC 2.7.2.2
  hydrogencarbonate + NH4(+) + ATP = carbamoyl phosphate + ADP + H2O + H(+) [RHEA:10152]
  Location: Cytoplasm

Pathway: carbamoyl phosphate degradation (metabolic intermediate metabolism) in Staphylococcus aureus (strain N315).
